MNXR181416: alcohol dehydrogenase [NAD(P)+]

Reaction: NADH (MNXM10) + (+)-artemisinic aldehyde (MNXM8320) = (3R,6E)-nerolidol (MNXM4176) + NAD(+) (MNXM8)
Not balanced or not checked.
Compounds:
- NADH (MNXM10; chebi:57945), C21H27N7O14P2, charge -2, SMILES NC(=O)C1=CN([C@@H]2O[C@H](COP(=O)([O-])OP(=O)([O-])OC[C@H]3O[C@@H](N4C=NC5=C4N=CN=C5N)[C@H](O)[C@@H]3O)[C@@H](O)[C@H]2O)C=CC1
- (+)-artemisinic aldehyde (MNXM8320; chebi:64688), C15H22O, charge 0, SMILES C=C(C=O)[C@@H]1CC[C@@H](C)[C@@H]2CCC(C)=C[C@@H]21
- (3R,6E)-nerolidol (MNXM4176; chebi:59959), C15H26O, charge 0, SMILES C=C[C@](C)(O)CC/C=C(\C)CCC=C(C)C
- NAD(+) (MNXM8; chebi:57540), C21H26N7O14P2, charge -1, SMILES NC(=O)C1=CC=C[N+]([C@@H]2O[C@H](COP(=O)([O-])OP(=O)([O-])OC[C@H]3O[C@@H](N4C=NC5=C4N=CN=C5N)[C@H](O)[C@@H]3O)[C@@H](O)[C@H]2O)=C1
EC numbers: 1.1.1.71 (alcohol dehydrogenase [NAD(P)(+)])

The same reaction in each source database:
- ModelSEED rxn36083 (alcohol dehydrogenase [NAD(P)+]; ALCOHOL-DEHYDROGENASE-NADP+-RXN.c.metaexp.CPD-7557_CPD-8843_NAD_NADH; alcohol dehydrogenase [NAD(P)]; alcohol:NAD(P)+ oxidoreductase; aldehyde reductase (NADPH/NADH); retinal reductase): NAD + (3R,6E)-Nerolidol = NADH + 3 H+ + artemisinic aldehyde
